Hipk1 (MGI:MGI:1314873)
GO-CAM causal activity model. Organism: Mus musculus.

Annotated activities:
- Hipk1 acts causally upstream of or within positive regulation of cell population proliferation [PMID 16537918]
- Hipk1 acts causally upstream of or within anterior/posterior pattern specification (occurs in rhombomere 6) [PMID 16537918]
- Hipk1 acts causally upstream of or within anterior/posterior pattern specification (occurs in neural tube) [PMID 16537918]
- Hipk1 acts causally upstream of or within smoothened signaling pathway (occurs in trunk paraxial mesenchyme; occurs in mesodermal cell) [PMID 16537918]
- Hipk1 acts causally upstream of or within intrinsic apoptotic signaling pathway in response to DNA damage by p53 class mediator (occurs in fibroblast) [PMID 16537918]
- Hipk1 has protein binding; input Mdm2 [PMID 22173032]
Other statements:
- Hipk1 (located in PML body) [PMID 12529400]
- Hipk1 (located in cytoplasm) [PMID 12529400]
- Hipk1 (located in nuclear speck) [PMID 12529400]